Reaction: N-Succinyl-L-arginine <-> N-Succinyl-D-arginine (SABIO-RK)
MetaNetX Reaction: MNXR133988

Bacillus cereus: Acting on amino acids and derivatives (EC 5.1.1), BC_0371 (Q81IL5). Source: Prediction and assignment of function for a divergent N-succinyl amino acid racemase (PMID 17603539).
  - N-Succinyl-L-arginine => N-Succinyl-D-arginine; cofactor Mg2+; recombinant; pH 8, 25 °C; kcat 71 s^-1, concentration(Mg2+) 0.01 M, Km(N-Succinyl-L-arginine) 0.0005 M, kcat/Km(N-Succinyl-L-arginine) 1.4e+05 M^-1 s^-1
Geobacillus kaustophilus: Acting on amino acids and derivatives (EC 5.1.1), menC (Q5L1G9). Source: Evolution of enzymatic activities in the enolase superfamily: N-succinylamino acid racemase and a new pathway for the irreversible conversion of D- to L-amino acids (PMID 16584181).
  - N-Succinyl-L-arginine => N-Succinyl-D-arginine; recombinant; pH 7.9, 25 °C; concentration(N-Succinyl-L-arginine) 0.05 M, kcat 0.014 ± 0.001 s^-1